Pathway figure: Molecular pathways and targeted therapeutics in pediatric-type low-grade gliomas
Paper: Illuminating radiogenomic signatures in pediatric-type diffuse gliomas: insights into molecular, clinical, and imaging correlations. Part II: low-grade group. Ryo Kurokawa, et al. Radiol Med. 2025 Jul 16;130(9). PMC12454540, F1
Candidate Homo sapiens genes, from OCR of the figure and alias matching: PTPN11, PTEN, BRAF, MTOR, QKI, MYB, MYBL1

Caption: Molecular pathways and targeted therapeutics in pediatric-type low-grade gliomas. Schematic representation of key signaling pathways implicated in pediatric-type low-grade gliomas. Left: Supratentorial low-grade glioma in the pediatric brain. Right: Molecular signaling cascades driving gliomagenesis. Two primary pathways are highlighted: the PI3K/AKT/mTOR pathway (left) and the RAS/MAPK pathway (right). Both pathways can be activated through FGFR mutations or PTPN11. BRAF V600E mutations activate the MAPK pathway, leading to polymorphous low-grade neuroepithelial tumors. Constitutive activation of the MAPK pathway results in diffuse low-grade gliomas, MAPK pathway-altered. Specific genetic alterations produce distinct histological subtypes: MYB or MYBL1 alterations lead to diffuse astrocytomas, MYB- or MYBL1-altered, while MYB-QKI fusion is associated with angiocentric gliomas. Potential therapeutic targets are indicated, including BRAF inhibitors and MEK inhibitors, which block key nodes in these oncogenic signaling cascades
